Left side:
- oxidized coenzyme F420-(gamma-L-Glu)(n): POLYMER:12939; formula C19H19N3O12P(C5H6NO3)n, charge (-3)(-1)n; polymer of CHEBI:133980
- GTP [GTP(4−)]: CHEBI:37565; formula C10H12N5O14P3, charge -4; SMILES Nc1nc2c(ncn2[C@@H]2O[C@H](COP(=O)([O-])OP(=O)([O-])OP(=O)([O-])[O-])[C@@H](O)[C@H]2O)c(=O)[nH]1
- L-glutamate [L-glutamate(1−)]: CHEBI:29985; formula C5H8NO4, charge -1; SMILES [NH3+][C@@H](CCC(=O)[O-])C(=O)[O-]
Right side:
- oxidized coenzyme F420-(gamma-L-Glu)(n+1): POLYMER:12940; formula C19H19N3O12P(C5H6NO3)n+1, charge (-3)(-1)n+1; polymer of CHEBI:133980
- GDP [GDP(3−)]: CHEBI:58189; formula C10H12N5O11P2, charge -3; SMILES Nc1nc2c(ncn2[C@@H]2O[C@H](COP(=O)([O-])OP(=O)([O-])[O-])[C@@H](O)[C@H]2O)c(=O)[nH]1
- phosphate [hydrogenphosphate]: CHEBI:43474; formula HO4P, charge -2; SMILES O=P([O-])([O-])O
- H(+) [hydron]: CHEBI:15378; formula H, charge 1; SMILES [H+]
Status: approved, chemically balanced.

Enzymes curated in Swiss-Prot (10 proteins, 10 organisms):
- Mycobacterium tuberculosis (strain ATCC 25618 / H37Rv): fbiB, Bifunctional F420 biosynthesis protein FbiB (P9WP79; experimental; PMID:26861878)
- Mycolicibacterium smegmatis (strain ATCC 700084 / mc(2)155) (Mycobacterium smegmatis): fbiB, Bifunctional F420 biosynthesis protein FbiB (A0QTG1; experimental; PMID:12911320)
- Mycobacterium avium (strain 104): fbiB, Bifunctional F420 biosynthesis protein FbiB (A0QKC8; by sequence model)
- Mycobacterium bovis (strain ATCC BAA-935 / AF2122/97): fbiB, Bifunctional F420 biosynthesis protein FbiB (Q7TWV3; by sequence model)
- Mycobacterium bovis (strain BCG / Pasteur 1173P2): fbiB, Bifunctional F420 biosynthesis protein FbiB (A1KNR4; by sequence model)
- Mycobacterium bovis (strain BCG / Tokyo 172 / ATCC 35737 / TMC 1019): fbiB, Bifunctional F420 biosynthesis protein FbiB (C1AH36; by sequence model)
- Mycobacterium leprae (strain TN): fbiB, Bifunctional F420 biosynthesis protein FbiB (Q9CCK2; by sequence model)
- Mycobacterium tuberculosis (strain ATCC 25177 / H37Ra): fbiB, Bifunctional F420 biosynthesis protein FbiB (A5U7T6; by sequence model)
- Mycobacterium tuberculosis (strain CDC 1551 / Oshkosh): fbiB, Bifunctional F420 biosynthesis protein FbiB (P9WP78; by sequence model)
- Mycolicibacterium paratuberculosis (strain ATCC BAA-968 / K-10) (Mycobacterium paratuberculosis): fbiB, Bifunctional F420 biosynthesis protein FbiB (Q73UJ3; by sequence model)

Literature: PMID:11717263, PMID:12911320

These participants make up RHEA:51236: oxidized coenzyme F420-(gamma-L-Glu)(n) + GTP + L-glutamate = oxidized coenzyme F420-(gamma-L-Glu)(n+1) + GDP + phosphate + H(+)
General form of 2 reaction(s):
- oxidized coenzyme F420-1 + GTP + L-glutamate = oxidized coenzyme F420-2 + GDP + phosphate + H(+) (RHEA:30523)
- oxidized coenzyme F420-0 + GTP + L-glutamate = oxidized coenzyme F420-1 + GDP + phosphate + H(+) (RHEA:30555)
